3-dehydro-4-methylzymosterol (Homo sapiens): relations recorded in Recon X
The pairs below are inferred automatically from reactions and complexes. Any citations are for those, not for the pair itself.

3-dehydro-4-methylzymosterol is produced from 4a-Carboxy-4b-methyl-5a-cholesta-8,24-dien-3b-ol [PMID 7946524, 10369263, 11969204, 12837764, 14506130]; 4alpha-methylzymosterol [PMID 10544267, 12732193, 12829805].
3-dehydro-4-methylzymosterol is used to produce 4a-Carboxy-4b-methyl-5a-cholesta-8,24-dien-3b-ol [PMID 7946524, 10369263, 11969204, 12837764, 14506130]; 4alpha-methylzymosterol [PMID 10544267, 12732193, 12829805].
3-dehydro-4-methylzymosterol reacts with carbon dioxide [PMID 7946524, 10369263, 11969204, 12837764, 14506130].